Curated chemical-gene interactions, Comparative Toxicogenomics Database
Organism: Cavia porcellus

Effects on cell and tissue processes:
- [[Oxygen deficiency results in increased positive regulation of kinase activity] which results in increased adenosine kinase activity] which results in increased abundance of the compound, in Heart (PMID 11390963)

Compound: Adenosine Diphosphate (MeSH D000244)
